Organism: Nitrobacter winogradskyi Nb-255
Source: RegPrecise 3
Regulator type: RNA regulatory element
Size: 5 genes in 1 operons
Method: comparative genomics reconstruction; positions are relative to the first gene's start codon

Regulated operons:
Operon thiO-thiS-thiG-thiE-thiC
  Element: GATGTTCCGAGGGGT... at -122 (score 68.6)
  thiO (Nwi_2464): Glycine oxidase ThiO (EC 1.4.3.19)
  thiS (Nwi_2465): Thiamine biosynthesis protein ThiS
  thiG (Nwi_2466): Thiazole biosynthesis protein ThiG
  thiE (Nwi_2467): Thiamin-phosphate pyrophosphorylase (EC 2.5.1.3)
  thiC (Nwi_2468): Thiamin biosynthesis protein ThiC

Regulon: TPP regulon
Biological process: Thiamine biosynthesis
Effector: Thiamine pyrophosphate
Regulator family: RF00059
Regulog: TPP - Rhizobiales
